Reaction: L-Tryptophan + O2 + Tetrahydrobiopterin <-> 5-Hydroxy-L-tryptophan + 4a-Hydroxytetrahydrobiopterin (SABIO-RK)

Homo sapiens: phenylalanine 4-monooxygenase (EC 1.14.16.1), PAH (P00439). Source: Expression and characterization of the catalytic domain of human phenylalanine hydroxylase (PMID 9434741).
  - O2 + L-Tryptophan + Tetrahydrobiopterin => 5-Hydroxy-L-tryptophan + 4a-Hydroxytetrahydrobiopterin
  values for mutant PAHdelta116, pH 8.0, 25.0 °C: Km(L-Tryptophan) 0.024 M
  values for mutant PAHdelta116, pH 7.0, 25.0 °C: Km(L-Tryptophan) 0.096 M
Homo sapiens: tryptophan 5-monooxygenase (EC 1.14.16.4).
  - O2 + Tetrahydrobiopterin + L-Tryptophan => 5-Hydroxy-L-tryptophan + 4a-Hydroxytetrahydrobiopterin; rate law Substrate inhibition; recombinant; pH 7, 30 °C; Km(Tetrahydrobiopterin) 2.03e-05 ± 1.3e-06 M, Vmax 1.388e-05 ± 2.167e-06 mol s^-1 g^-1, concentration(L-Tryptophan) 0.0001 M
Homo sapiens: tryptophan 5-monooxygenase (EC 1.14.16.4), TPH1 (P17752). Source: Influence of human tryptophan hydroxylase 2 N- and C-terminus on enzymatic activity and oligomerization (PMID 17539919).
  - Tetrahydrobiopterin + L-Tryptophan + O2 => 4a-Hydroxytetrahydrobiopterin + 5-Hydroxy-L-tryptophan; cofactor Fe2+; rate law Michaelis-Menten; recombinant; pH 6.4, 37 °C; Km(L-Tryptophan) 1.5e-05 ± 5e-06 M, concentration(L-Tryptophan) 8e-06 to 0.006 M, concentration(Fe2+) 0.0001 M, concentration(Tetrahydrobiopterin) 0.00025 M
  - Tetrahydrobiopterin + L-Tryptophan + O2 => 4a-Hydroxytetrahydrobiopterin + 5-Hydroxy-L-tryptophan; cofactor Fe2+
Homo sapiens: tryptophan 5-monooxygenase (EC 1.14.16.4), TPH1 (P17752). Source: Expression, purification and enzymatic characterization of the catalytic domains of human tryptophan hydroxylase isoforms (PMID 19816759).
  - L-Tryptophan + O2 + Tetrahydrobiopterin => 5-Hydroxy-L-tryptophan + 4a-Hydroxytetrahydrobiopterin; cofactor Fe2+; rate law Allosteric feedback inhibition; recombinant; pH 7, 15 °C; concentration(unknown compound) 1.26e-06 M, concentration(O2) 0.0005 M, Vmax 3.35e-06 ± 1.833e-07 M s^-1, Km(L-Tryptophan) 2.28e-05 ± 9e-07 M, kcat 2.667 ± 0.25 s^-1, concentration(Tetrahydrobiopterin) 0.0003 M, concentration(Fe2+) 2.5e-05 M, Ki(L-Tryptophan) 7.2e-05 ± 7e-06 M, concentration(L-Tryptophan) 0 to 0.0001 M
  - L-Tryptophan + O2 + Tetrahydrobiopterin => 5-Hydroxy-L-tryptophan + 4a-Hydroxytetrahydrobiopterin; cofactor Fe2+; rate law Michaelis-Menten; recombinant; pH 7, 15 °C; concentration(Fe2+) 2.5e-05 M, kcat 2.167 ± 0.2167 s^-1, concentration(unknown compound) 1.26e-06 M, Km(Tetrahydrobiopterin) 0.000315 ± 3.7e-05 M, Vmax 2.733e-06 ± 1.667e-07 M s^-1, concentration(O2) 0.0005 M, concentration(L-Tryptophan) 7e-05 M, concentration(Tetrahydrobiopterin) 0 to 0.0004 M
  - O2 + Tetrahydrobiopterin + L-Tryptophan => 4a-Hydroxytetrahydrobiopterin + 5-Hydroxy-L-tryptophan; cofactor Fe2+; rate law Michaelis-Menten; recombinant; pH 7, 15 °C; concentration(Fe2+) 2.5e-05 M, concentration(O2) 0 to 0.0005 M, Vmax 1.75e-06 ± 3.333e-08 M s^-1, concentration(L-Tryptophan) 7e-05 M, concentration(Tetrahydrobiopterin) 0.0003 M, Km(O2) 0.000109 ± 7e-06 M, kcat 1.383 ± 0.1167 s^-1, concentration(unknown compound) 1.26e-06 M
Homo sapiens: tryptophan 5-monooxygenase (EC 1.14.16.4), TPH2 (Q8IWU9). Source: Effect of metals and phenylalanine on the activity of human tryptophan hydroxylase-2: comparison with that on tyrosine hydroxylase activity (PMID 16581181).
  - L-Tryptophan + O2 + Tetrahydrobiopterin => 5-Hydroxy-L-tryptophan + 4a-Hydroxytetrahydrobiopterin; tissue brain; inhibited by L-Phenylalanine; cofactor Fe2+; rate law Mixed inhibition; recombinant; pH 7.2, 30 °C; concentration(Fe2+) 2e-05 M, Ki(L-Phenylalanine) 0.000257 M, Ki(L-Phenylalanine) 7.27e-05 M, concentration(Tetrahydrobiopterin) 0.0005 M, concentration(L-Tryptophan) 0 to 0.0008 M, concentration(L-Phenylalanine) 0 to 0.0004 M
  - Tetrahydrobiopterin + L-Tryptophan + O2 => 5-Hydroxy-L-tryptophan + 4a-Hydroxytetrahydrobiopterin; tissue brain; cofactor Fe2+; rate law Allosteric feedback inhibition; recombinant; pH 7.2, 30 °C; Vmax 1.122e-05 mol s^-1 g^-1, concentration(Tetrahydrobiopterin) 0.0005 M, Ki(L-Tryptophan) 0.00103 M, concentration(Fe2+) 2e-05 M, Km(L-Tryptophan) 1.32e-05 M, concentration(L-Tryptophan) 0 to 0.0008 M
Homo sapiens: tryptophan 5-monooxygenase (EC 1.14.16.4), TPH2 (Q8IWU9). Source: Characterization of wild-type and mutant forms of human tryptophan hydroxylase 2 (PMID 17181551).
  - Tetrahydrobiopterin + L-Tryptophan + O2 => 4a-Hydroxytetrahydrobiopterin + 5-Hydroxy-L-tryptophan; tissue neuron; rate law Allosteric feedback inhibition; recombinant; pH 7, 30 °C; Ki(Tetrahydrobiopterin) 0.004377 ± 0.001236 M, Vmax 4.133e-06 ± 1.5e-07 mol s^-1 g^-1, concentration(Tetrahydrobiopterin) 0 to 0.00025 M, concentration(L-Tryptophan) 0.0001 M, Km(Tetrahydrobiopterin) 2.17e-05 ± 2.5e-06 M
  - O2 + L-Tryptophan + Tetrahydrobiopterin => 4a-Hydroxytetrahydrobiopterin + 5-Hydroxy-L-tryptophan; tissue neuron
  - Tetrahydrobiopterin + L-Tryptophan + O2 => 5-Hydroxy-L-tryptophan + 4a-Hydroxytetrahydrobiopterin; tissue neuron; rate law Allosteric feedback inhibition; recombinant; pH 7, 30 °C; Vmax 3.533e-06 ± 7.833e-07 mol s^-1 g^-1, concentration(Tetrahydrobiopterin) 0.00025 M, Ki(L-Tryptophan) 0.001346 ± 0.000299 M, Km(L-Tryptophan) 2.82e-05 ± 2.9e-06 M, concentration(L-Tryptophan) 0 to 0.0001 M
  - Tetrahydrobiopterin + L-Tryptophan + O2 => 4a-Hydroxytetrahydrobiopterin + 5-Hydroxy-L-tryptophan; tissue neuron
  - O2 + L-Tryptophan + Tetrahydrobiopterin => 5-Hydroxy-L-tryptophan + 4a-Hydroxytetrahydrobiopterin; tissue neuron
  - Tetrahydrobiopterin + L-Tryptophan + O2 => 5-Hydroxy-L-tryptophan + 4a-Hydroxytetrahydrobiopterin; tissue neuron; rate law Allosteric feedback inhibition; recombinant; pH 7, 30 °C; Ki(L-Tryptophan) 0.000418 ± 0.000107 M, Vmax 1.388e-05 ± 2.167e-06 mol s^-1 g^-1, concentration(L-Tryptophan) 0 to 0.0001 M, concentration(Tetrahydrobiopterin) 0.00025 M, Km(L-Tryptophan) 4.13e-05 ± 3e-06 M
  - Tetrahydrobiopterin + O2 + L-Tryptophan => 4a-Hydroxytetrahydrobiopterin + 5-Hydroxy-L-tryptophan; tissue neuron
  - L-Tryptophan + Tetrahydrobiopterin + O2 => 5-Hydroxy-L-tryptophan + 4a-Hydroxytetrahydrobiopterin; tissue neuron
  - O2 + L-Tryptophan + Tetrahydrobiopterin => 4a-Hydroxytetrahydrobiopterin + 5-Hydroxy-L-tryptophan; tissue neuron; rate law Allosteric feedback inhibition; recombinant; pH 7, 30 °C; concentration(L-Tryptophan) 0.0001 M, Vmax 8.05e-06 ± 1.583e-06 mol s^-1 g^-1, Km(Tetrahydrobiopterin) 6.84e-05 ± 6.2e-06 M, concentration(Tetrahydrobiopterin) 0 to 0.00025 M
  - L-Tryptophan + Tetrahydrobiopterin + O2 => 4a-Hydroxytetrahydrobiopterin + 5-Hydroxy-L-tryptophan; tissue neuron; inhibited by Dopamine
  - L-Tryptophan + O2 + Tetrahydrobiopterin => 5-Hydroxy-L-tryptophan + 4a-Hydroxytetrahydrobiopterin; tissue neuron; inhibited by Dopamine
  - O2 + Tetrahydrobiopterin + L-Tryptophan => 4a-Hydroxytetrahydrobiopterin + 5-Hydroxy-L-tryptophan; tissue neuron; inhibited by Dopamine
  - Tetrahydrobiopterin + O2 + L-Tryptophan => 5-Hydroxy-L-tryptophan + 4a-Hydroxytetrahydrobiopterin; tissue neuron; inhibited by Dopamine
Homo sapiens: tryptophan 5-monooxygenase (EC 1.14.16.4), TPH2 (Q8IWU9). Source: Influence of human tryptophan hydroxylase 2 N- and C-terminus on enzymatic activity and oligomerization (PMID 17539919).
  - O2 + L-Tryptophan + Tetrahydrobiopterin => 4a-Hydroxytetrahydrobiopterin + 5-Hydroxy-L-tryptophan; cofactor Fe2+; rate law Michaelis-Menten; recombinant; pH 6.4, 37 °C; Km(L-Tryptophan) 7.7e-05 ± 2.5e-05 M, concentration(Fe2+) 0.0001 M, concentration(Tetrahydrobiopterin) 0.00025 M, concentration(L-Tryptophan) 8e-06 to 0.006 M
  - Tetrahydrobiopterin + L-Tryptophan + O2 => 4a-Hydroxytetrahydrobiopterin + 5-Hydroxy-L-tryptophan; cofactor Fe2+
  - Tetrahydrobiopterin + O2 + L-Tryptophan => 5-Hydroxy-L-tryptophan + 4a-Hydroxytetrahydrobiopterin; cofactor Fe2+
Homo sapiens: tryptophan 5-monooxygenase (EC 1.14.16.4), TPH2 (Q8IWU9). Source: Brain-specific tryptophan hydroxylase 2 (TPH2): a functional Pro206Ser substitution and variation in the 5'-region are associated with bipolar affective disorder (PMID 17905754).
  - O2 + L-Tryptophan + Tetrahydrobiopterin => 4a-Hydroxytetrahydrobiopterin + 5-Hydroxy-L-tryptophan; rate law Substrate inhibition; recombinant; pH 7, 30 °C; Km(L-Tryptophan) 4.13e-05 ± 3e-06 M, concentration(Tetrahydrobiopterin) 0.00025 M, Vmax 1.388e-05 ± 2.167e-06 mol s^-1 g^-1
  - L-Tryptophan + Tetrahydrobiopterin + O2 => 4a-Hydroxytetrahydrobiopterin + 5-Hydroxy-L-tryptophan
  - L-Tryptophan + O2 + Tetrahydrobiopterin => 4a-Hydroxytetrahydrobiopterin + 5-Hydroxy-L-tryptophan
  - L-Tryptophan + Tetrahydrobiopterin + O2 => 4a-Hydroxytetrahydrobiopterin + 5-Hydroxy-L-tryptophan; rate law Substrate inhibition; recombinant; pH 7, 30 °C; Vmax 1.388e-05 ± 2.167e-06 mol s^-1 g^-1, concentration(L-Tryptophan) 0.0001 M, Km(Tetrahydrobiopterin) 6.84e-05 ± 6.2e-06 M
  - L-Tryptophan + Tetrahydrobiopterin + O2 => 5-Hydroxy-L-tryptophan + 4a-Hydroxytetrahydrobiopterin
  - O2 + Tetrahydrobiopterin + L-Tryptophan => 5-Hydroxy-L-tryptophan + 4a-Hydroxytetrahydrobiopterin; rate law Substrate inhibition; recombinant; pH 7, 30 °C; concentration(Tetrahydrobiopterin) 0.00025 M, Km(L-Tryptophan) 2.87e-05 ± 1.6e-06 M, Vmax 1.388e-05 ± 2.167e-06 mol s^-1 g^-1
  - L-Tryptophan + O2 + Tetrahydrobiopterin => 5-Hydroxy-L-tryptophan + 4a-Hydroxytetrahydrobiopterin
  - O2 + Tetrahydrobiopterin + L-Tryptophan => 5-Hydroxy-L-tryptophan + 4a-Hydroxytetrahydrobiopterin
  - O2 + L-Tryptophan + Tetrahydrobiopterin => 5-Hydroxy-L-tryptophan + 4a-Hydroxytetrahydrobiopterin
Homo sapiens: tryptophan 5-monooxygenase (EC 1.14.16.4), TPH2 (Q8IWU9). Source: Activation and stabilization of human tryptophan hydroxylase 2 by phosphorylation and 14-3-3 binding (PMID 17973628).
  - L-Tryptophan + Tetrahydrobiopterin + O2 => 5-Hydroxy-L-tryptophan + 4a-Hydroxytetrahydrobiopterin; cofactor Fe2+; rate law Allosteric feedback inhibition; recombinant; pH 7, 30 °C; Vmax 1.257e-05 ± 3.8e-06 mol s^-1 g^-1, Km(Tetrahydrobiopterin) 4.23e-05 ± 2.2e-06 M, concentration(L-Tryptophan) 0.0001 M, concentration(Tetrahydrobiopterin) 1e-05 to 0.001 M, concentration(Fe2+) 1e-05 M
  - O2 + Tetrahydrobiopterin + L-Tryptophan => 5-Hydroxy-L-tryptophan + 4a-Hydroxytetrahydrobiopterin; cofactor Fe2+
  - Tetrahydrobiopterin + L-Tryptophan + O2 => 4a-Hydroxytetrahydrobiopterin + 5-Hydroxy-L-tryptophan; cofactor Fe2+
  - L-Tryptophan + Tetrahydrobiopterin + O2 => 4a-Hydroxytetrahydrobiopterin + 5-Hydroxy-L-tryptophan; cofactor Fe2+
  - O2 + L-Tryptophan + Tetrahydrobiopterin => 4a-Hydroxytetrahydrobiopterin + 5-Hydroxy-L-tryptophan; cofactor Fe2+
  - Tetrahydrobiopterin + O2 + L-Tryptophan => 4a-Hydroxytetrahydrobiopterin + 5-Hydroxy-L-tryptophan; cofactor Fe2+; rate law Allosteric feedback inhibition; recombinant; pH 7, 30 °C; Km(L-Tryptophan) 5.45e-05 ± 8.5e-06 M, Vmax 1.81e-05 ± 3.617e-06 mol s^-1 g^-1, concentration(Fe2+) 1e-05 M, concentration(Tetrahydrobiopterin) 0.00025 M, concentration(L-Tryptophan) 1e-05 to 0.001 M
  - L-Tryptophan + O2 + Tetrahydrobiopterin => 5-Hydroxy-L-tryptophan + 4a-Hydroxytetrahydrobiopterin; cofactor Fe2+
  - Tetrahydrobiopterin + O2 + L-Tryptophan => 4a-Hydroxytetrahydrobiopterin + 5-Hydroxy-L-tryptophan; cofactor Fe2+
  - O2 + Tetrahydrobiopterin + L-Tryptophan => 4a-Hydroxytetrahydrobiopterin + 5-Hydroxy-L-tryptophan; cofactor Fe2+
  - Tetrahydrobiopterin + L-Tryptophan + O2 => 5-Hydroxy-L-tryptophan + 4a-Hydroxytetrahydrobiopterin; cofactor Fe2+; rate law Allosteric feedback inhibition; recombinant; pH 7, 30 °C; concentration(Fe2+) 1e-05 M, Vmax 1.767e-05 ± 4.967e-06 mol s^-1 g^-1, concentration(Tetrahydrobiopterin) 0.00025 M, concentration(L-Tryptophan) 1e-05 to 0.001 M, Km(L-Tryptophan) 4.49e-05 ± 9e-06 M
  - L-Tryptophan + O2 + Tetrahydrobiopterin => 4a-Hydroxytetrahydrobiopterin + 5-Hydroxy-L-tryptophan; cofactor Fe2+
  - L-Tryptophan + Tetrahydrobiopterin + O2 => 5-Hydroxy-L-tryptophan + 4a-Hydroxytetrahydrobiopterin; cofactor Fe2+; rate law Allosteric feedback inhibition; recombinant; pH 7, 30 °C; concentration(L-Tryptophan) 0.0001 M, Km(Tetrahydrobiopterin) 3.51e-05 ± 4.5e-06 M, Vmax 1.268e-05 ± 2.85e-06 mol s^-1 g^-1, concentration(Tetrahydrobiopterin) 1e-05 to 0.001 M, concentration(Fe2+) 1e-05 M
Homo sapiens: tryptophan 5-monooxygenase (EC 1.14.16.4), TPH2 (Q8IWU9). Source: Expression, purification and enzymatic characterization of the catalytic domains of human tryptophan hydroxylase isoforms (PMID 19816759).
  - L-Tryptophan + Tetrahydrobiopterin + O2 => 5-Hydroxy-L-tryptophan + 4a-Hydroxytetrahydrobiopterin; tissue brain; cofactor Fe2+; rate law Michaelis-Menten; recombinant; pH 7, 15 °C; concentration(Fe2+) 2.5e-05 M, concentration(Tetrahydrobiopterin) 0.0003 M, concentration(O2) 0.0005 M, Vmax 2.517e-06 ± 1.667e-08 M s^-1, concentration(L-Tryptophan) 0 to 0.0001 M, kcat 5.033 ± 0.3 s^-1, concentration(unknown compound) 5e-07 M, Km(L-Tryptophan) 1.5e-05 ± 4e-07 M
  - Tetrahydrobiopterin + O2 + L-Tryptophan => 5-Hydroxy-L-tryptophan + 4a-Hydroxytetrahydrobiopterin; tissue brain; cofactor Fe2+; rate law Michaelis-Menten; recombinant; pH 7, 15 °C; concentration(unknown compound) 5e-07 M, Km(Tetrahydrobiopterin) 2.65e-05 ± 1.3e-06 M, concentration(Tetrahydrobiopterin) 0 to 0.0003 M, concentration(O2) 0.0005 M, concentration(Fe2+) 2.5e-05 M, concentration(L-Tryptophan) 7e-05 M, kcat 4.567 ± 0.2833 s^-1, Vmax 2.283e-06 ± 3.333e-08 M s^-1
  - Tetrahydrobiopterin + O2 + L-Tryptophan => 4a-Hydroxytetrahydrobiopterin + 5-Hydroxy-L-tryptophan; tissue brain; cofactor Fe2+; rate law Michaelis-Menten; recombinant; pH 7, 15 °C; kcat 6.733 ± 0.4167 s^-1, Km(O2) 0.000273 ± 9e-06 M, concentration(Tetrahydrobiopterin) 0.0003 M, concentration(Fe2+) 2.5e-05 M, Vmax 3.367e-06 ± 5e-08 M s^-1, concentration(L-Tryptophan) 7e-05 M, concentration(unknown compound) 5e-07 M, concentration(O2) 0 to 0.0005 M
Rattus norvegicus: phenylalanine 4-monooxygenase (EC 1.14.16.1), Pah (P04176). Source: Purification and Characterization of Phenylalanine 4-Monooxygenase from Rat Liver (PMID 7407194).
  - Tetrahydrobiopterin + L-Tryptophan + O2 => 4a-Hydroxytetrahydrobiopterin + 5-Hydroxy-L-tryptophan; tissue liver; cofactor 2-Amino-4-hydroxy-6,7-dimethyltetrahydropteridine; pH 6.8, 24 °C; concentration(2-Amino-4-hydroxy-6,7-dimethyltetrahydropteridine) 0.0004 M, Km(L-Tryptophan) 0.0085 M, Vmax 5.5e-07 mol s^-1 g^-1
  - L-Tryptophan + Tetrahydrobiopterin + O2 => 5-Hydroxy-L-tryptophan + 4a-Hydroxytetrahydrobiopterin; tissue liver; cofactor 2-Amino-4-hydroxy-6-methyltetrahydropteridine; pH 6.8, 24 °C; concentration(2-Amino-4-hydroxy-6-methyltetrahydropteridine) 0.0004 M, Km(L-Tryptophan) 0.0049 M, Vmax 9e-07 mol s^-1 g^-1
  - L-Tryptophan + Tetrahydrobiopterin + O2 => 5-Hydroxy-L-tryptophan + 4a-Hydroxytetrahydrobiopterin; tissue liver; cofactor 2-Amino-4-hydroxy-6,7-dimethyltetrahydropteridine; pH 6.8, 24 °C; concentration(2-Amino-4-hydroxy-6,7-dimethyltetrahydropteridine) 0.0004 M, Vmax 4.9e-07 mol s^-1 g^-1, concentration(L-Tryptophan) 0.02 M, Km(2-Amino-4-hydroxy-6,7-dimethyltetrahydropteridine) 7.14e-05 M
  - Tetrahydrobiopterin + O2 + L-Tryptophan => 5-Hydroxy-L-tryptophan + 4a-Hydroxytetrahydrobiopterin; tissue liver; cofactor 2-Amino-4-hydroxy-6-methyltetrahydropteridine; pH 6.8, 24 °C; concentration(L-Tryptophan) 0.02 M, Km(2-Amino-4-hydroxy-6-methyltetrahydropteridine) 7.69e-05 M, Vmax 8.767e-07 mol s^-1 g^-1, concentration(2-Amino-4-hydroxy-6-methyltetrahydropteridine) 0.0004 M